cis-2,3-Dihydrodiol DDT (cpd04053) in ModelSEED biochemistry

formula C14H11Cl5O2, charge 0, mass 386.0; SMILES O[C@@H]1C(Cl)=CC=C(C(c2ccc(Cl)cc2)C(Cl)(Cl)Cl)[C@@H]1O; InChIKey GSABQSGIWIDCHM-LWNNLKQOSA-N

Synonyms: cis-2,3-Dihydrodiol 1,1,1-Trichloro-2,2-bis(4'-chlorophenyl)ethane

KEGG C06649

Formed in:
- NADH + H+ + 2,3-Dihydroxy DDT => NAD + cis-2,3-Dihydrodiol DDT (rxn03567, EC 1.3.1.-)
- NADPH + H+ + 2,3-Dihydroxy DDT => NADP + cis-2,3-Dihydrodiol DDT (rxn03568, EC 1.3.1.-)
- O2 + 2 H+ + DDT => cis-2,3-Dihydrodiol DDT (rxn03785, EC 1.14.99.-)
- O2 + DDT + AH2 <=> cis-2,3-Dihydrodiol DDT + A (rxn06892)